Pathway figure: Polyphenols activate Keap1/Nrf2/ARE pathway and increase the expression of detoxification/antioxidant enzymes.Notes: In the cytoplasm, Keap1 protein is always bound to Nrf2 transcription regulator and prevents its signaling
Paper: Modulation of neurotrophic signaling pathways by polyphenols. Fatemeh Moosavi, et al. Drug Des Devel Ther. 2016;10:23-42. PMC4694682, F5
Automatic matches of the figure's words to Homo sapiens gene names (unchecked): KEAP1, CAT, PRX

Caption: Polyphenols activate Keap1/Nrf2/ARE pathway and increase the expression of detoxification/antioxidant enzymes.Notes: In the cytoplasm, Keap1 protein is always bound to Nrf2 transcription regulator and prevents its signaling. Polyphenols directly or indirectly cause dissociation of Nrf2–Keap1 complex and subsequent nuclear translocation of Nrf2. In the nucleus, Nrf2 binds to the ARE in the regulatory region of the target genes and stimulates transcription of detoxification/antioxidant enzymes HO-1, GCL, GPx, GST, SOD, CAT, PRX, and Trx.Abbreviations: ARE, antioxidant response element; CAT, catalase; EGCG, epigallocatechin–gallate; ERK, extracellular signal-regulated kinase; GCL, γ-glutamylcysteine synthetase; GPx, glutathione peroxidase; GST, glutathione S-transferase; HO-1, heme oxygenase-1; Nrf2, Nuclear factor E2-related factor 2; PKC, protein kinase C; PRX, peroxiredoxin; SOD, superoxide dismutase; Trx, thioredoxin.
